Curated chemical-gene interactions, Comparative Toxicogenomics Database
Organism: Oryctolagus cuniculus

The compound results in decreased activity of protein:
- KNG1 (PMID 1381678)

Compound: spantide II (MeSH C065446)
